A biosynthetic gene cluster
Organism: Streptomyces sp. SCSIO 02999 (NCBI taxon 1194094)
Biosynthetic class: terpene, Sesquiterpene (prenyltransferases AFK78080.1, AFK78082.1; synthases AFK78070.1, AFK78071.1, AFK78072.1)
Locus: JQ812811.1. Evidence linking the locus to the compound: Knock-out studies; Enzymatic assays
Annotation: completeness complete, quality questionable.

Genes, in cluster order
- AFK78065.1 (547 aa, + strand): putative Ox3. predicted role: biosynthetic, additional
- AFK78066.1 (351 aa, + strand): putative alcohol dehydrogenase zinc-binding domain protein. predicted role: biosynthetic, additional; domain order PKS_ER
- AFK78067.1 (363 aa, + strand): XiaA
- AFK78068.1 (164 aa, - strand): XiaB. predicted role: biosynthetic, additional
- AFK78069.1 (258 aa, - strand): XiaC. predicted role: regulatory
- AFK78070.1 (330 aa, + strand): XiaD
- AFK78071.1 (605 aa, + strand): XiaE. predicted role: biosynthetic, additional; domains DXP_synthase_N, TPP_enzyme_C
- AFK78072.1 (383 aa, + strand): XiaF
- AFK78073.1 (240 aa, + strand): XiaG. predicted role: regulatory
- xiaH (AFK78074.1; 266 aa, - strand): terpene cyclase. role: scaffold biosynthesis (shown by knock-out; activity assay)
- xiaI (AFK78075.1; 397 aa, - strand): oxidative terpene cyclase. role: scaffold biosynthesis (shown by knock-out; activity assay)
- AFK78076.1 (129 aa, - strand): XiaJ
- xiaK (AFK78077.1; 596 aa, - strand): C,N- and N,N dimerization. role: tailoring (shown by knock-out; activity assay)
- AFK78078.1 (77 aa, - strand): XiaL. predicted role: other
- xiaM (AFK78079.1; 389 aa, - strand): carboxylase. role: tailoring (shown by knock-out; activity assay); domains p450
- AFK78080.1 (341 aa, - strand): XiaN. predicted role: biosynthetic, additional
- xiaO (AFK78081.1; 718 aa, - strand): epoxidase. role: precursor biosynthesis (shown by knock-out; activity assay)
- AFK78082.1 (335 aa, - strand): XiaP. predicted role: biosynthetic, additional
- AFK78083.1 (992 aa, - strand): XiaQ. predicted role: regulatory
- AFK78084.1 (924 aa, + strand): XiaR. predicted role: regulatory
- AFK78085.1 (145 aa, + strand): putative bacillolysin
- AFK78086.1 (508 aa, + strand): putative sodium-coupled permease

References: PMID 22591327, PMID 23205935

This cluster makes xiamycin A (MIBiG BGC0000666).

Compounds
- xiamycin A: C23H25NO3, 363.1834 Da; SMILES C[C@]12CC[C@@H]([C@@]([C@@H]1CCC3=C2C=C4C5=CC=CC=C5NC4=C3)(C)C(=O)O)O; bioactivity: antibacterial, antiviral, cytotoxic; database ids pubchem:38358410